MNXR156547: Lipopolysaccharide with a very long O-antigen consisting of 15 repeat units group O:53 export

Reaction: Extracellular lipopolysaccharide group O:53 with a short O antigen polysaccharide [side 1] = Extracellular lipopolysaccharide group O:53 with a short O antigen polysaccharide [side 2]
Mass and charge balanced. Transport between compartments.
Compounds:
- Extracellular lipopolysaccharide group O:53 with a short O antigen polysaccharide (MNXM1092161; biggM:LPS53_VL)

The same reaction in each source database:
- BiGG EX_LPS53_VL_e (Lipopolysaccharide with a very long O-antigen consisting of 15 repeat units group O:53 export): Extracellular lipopolysaccharide group O:53 with a short O antigen polysaccharide [model boundary] = Extracellular lipopolysaccharide group O:53 with a short O antigen polysaccharide [extracellular]
- BiGG LPS53TVL (Lipopolysaccharide with very long O-antigen consisting of 100 repeat units group O:53 lpt translocase via ATP binding cassette): Extracellular lipopolysaccharide group O:53 with a short O antigen polysaccharide [extracellular] = Extracellular lipopolysaccharide group O:53 with a short O antigen polysaccharide [periplasm]
